ARL4D (ADP-ribosylation factor-like 4D)
Signalling relations curated in SPIKE. Organism: Homo sapiens.

Interacts with: TMEM230 (IP) [PMID 16169070]; DNAJA1 (IP) [PMID 16169070]; CNPY4 (Y2H) [PMID 16169070]; UBR1 (IP) [PMID 16169070]; NDRG1 (IP) [PMID 16169070]; PRKCSH (IP) [PMID 16169070]; EIF2B1 (IP) [PMID 16169070]; EPRS1 (IP) [PMID 16169070]; UNC119 (IP) [PMID 16169070]; SNURF (Y2H) [PMID 16169070]; EML4 (IP) [PMID 16169070]; SNRPN (IP) [PMID 16169070]; TLE1 (IP) [PMID 16169070]; ARL6IP1 (IP) [PMID 16189514]; MAPK8IP3 (IP) [PMID 16169070]; PGAM1 (IP) [PMID 16169070]; GLUL (Y2H) [PMID 16169070]